# Module M57: carbohydrate metabolic process

Organism: Bacillus subtilis subsp. subtilis str. 168
Source: Abasy Atlas
Method: natural decomposition of the regulatory network into locally independent modules

Genes:
- bglH: aryl-phospho-beta-d-glucosidase BglH
- bglP: PTS system beta-glucoside-specific EIIBCA component
- bglS: beta-glucanase
- licT: transcription antiterminator LicT
- yxiE: universal stress protein YxiE

Enriched processes: carbohydrate metabolic process (GO:0005975, q = 2.9e-02)
